EC 6.1.1.4: leucine-tRNA ligase (BRENDA) (part 8 of 14)
Reaction: ATP + L-leucine + tRNALeu = AMP + diphosphate + L-leucyl-tRNALeu

kcat/KM (continued):
- 6000 mM-1 s-1 for tRNALeu (mutant enzyme L964A, at pH 8.2 and 30°C); Mycobacterium tuberculosis [Hu 2013]
- 609.2 mM-1 s-1 for tRNALeu (mutant enzyme L964K, at pH 8.2 and 30°C); Mycobacterium tuberculosis [Hu 2013]
- 6364 mM-1 s-1 for tRNALeu (mutant enzyme V910A, at pH 8.2 and 30°C); Mycobacterium tuberculosis [Hu 2013]
- 6571 mM-1 s-1 for tRNALeu (mutant enzyme V910W, at pH 8.2 and 30°C); Mycobacterium tuberculosis [Hu 2013]
- 66.8 mM-1 s-1 for L-leucine (isoform LeuRS1, in 20 mM Tris-HCl, pH 9.0, 3.5 M KCl, 30 mM MgCl2, 1 mM dithiohtreitol, at 40°C); Natrialba magadii [Fang 2014]
- 674.7 mM-1 s-1 for tRNALeu (mutant enzyme L949A, at pH 8.2 and 30°C); Mycobacterium tuberculosis [Hu 2013]
- 7.3 mM-1 s-1 for ATP (pH 7.5, 65°C, mutant F119A); Pyrococcus horikoshii [Zhou 2010a]
- 7000 mM-1 s-1 for tRNALeu (mutant enzyme Q915A, at pH 8.2 and 30°C); Mycobacterium tuberculosis [Hu 2013]
- 706 mM-1 s-1 for L-leucine (pH 7.5, 65°C, mutant V108A); Pyrococcus horikoshii [Zhou 2010a]
- 7091 mM-1 s-1 for tRNALeu (wild type enzyme, at pH 8.2 and 30°C); Mycobacterium tuberculosis [Hu 2013]
- 73.2 mM-1 s-1 for tRNALeu (mutant lacking residues S295 to L304, 45°C); Giardia intestinalis [Zhou 2009b]
- 75.3 mM-1 s-1 for tRNALeu (pH 8.2, 45°C, recombinant mutant DELTAESI/DELTAHsESI); Giardia intestinalis [Zhou 2010b]
- 77.9 mM-1 s-1 for L-leucine (mutant lacking residues S295 to L304, 45°C); Giardia intestinalis [Zhou 2009b]
- 775 mM-1 s-1 for L-leucine (pH 7.5, 65°C, mutant Y105A); Pyrococcus horikoshii [Zhou 2010a]
- 8.1 mM-1 s-1 for ATP (pH 7.5, 65°C, mutant Y109A); Pyrococcus horikoshii [Zhou 2010a]
- 8.5 mM-1 s-1 for ATP (pH 7.5, 65°C, mutant D121A); Pyrococcus horikoshii [Zhou 2010a]
- 8.7 mM-1 s-1 for ATP (pH 7.5, 65°C, mutant K100A); Pyrococcus horikoshii [Zhou 2010a]
- 80 mM-1 s-1 for tRNAGAGLeu (pH 7.8, 37°C, recombinant mutant K699A); Pyrococcus horikoshii [Yan 2015]
- 806 mM-1 s-1 for L-leucine (pH 7.5, 65°C, mutant K100A/Y109A); Pyrococcus horikoshii [Zhou 2010a]
- 819 mM-1 s-1 for L-leucine (pH 7.5, 65°C, mutant N96A); Pyrococcus horikoshii [Zhou 2010a]
- 830 mM-1 s-1 for tRNAGAGLeu (pH 7.8, 65°C, recombinant mutant R94A/R98A); Aquifex aeolicus [Yan 2015]
- 839 mM-1 s-1 for L-leucine (pH 7.5, 65°C, mutant D121A); Pyrococcus horikoshii [Zhou 2010a]
- 846 mM-1 s-1 for L-leucine (pH 7.5, 65°C, mutant E113A); Pyrococcus horikoshii [Zhou 2010a]
- 9.28 mM-1 s-1 for Natrialba magadii tRNALeu(GAG) (isoform LeuRS1, in 20 mM Tris-HCl, pH 9.0, 3.5 M KCl, 30 mM MgCl2, 1 mM dithiohtreitol, at 40°C); Natrialba magadii [Fang 2014]
- 9.3 mM-1 s-1 for ATP (pH 7.5, 65°C, mutant I104A); Pyrococcus horikoshii [Zhou 2010a]
- 9.7 mM-1 s-1 for ATP (pH 8.2, 45°C, mutant K152A); Giardia intestinalis [Zhou 2010a]
- 90 mM-1 s-1 for tRNAGAGLeu (pH 7.8, 37°C, recombinant mutant K692A); Pyrococcus horikoshii [Yan 2015]
- 94.3 mM-1 s-1 for L-leucine (wild-type, pH 7.6, 30°C); Homo sapiens [Pang 2009]
- 9400 mM-1 s-1 for L-leucine (37°C); Aquifex aeolicus [Zhu 2009]
- 984 mM-1 s-1 for L-leucine (pH 7.5, 65°C, mutant I104A); Pyrococcus horikoshii [Zhou 2010a]

Specific activity:
- activity and specificity of several truncation and deletion mutants, overview; Pyrococcus horikoshii [Fukunaga 2007]
- aminoacid activation activities of wild-type and mutant enzymes; Escherichia coli [Du 2003]
- hydrolytic post-transfer editing activity of wild-type and D345A mutant LeuRS CP1 domains, activities of truncation mutants, overview; Escherichia coli [Betha 2007]
- mischarging and post-transfer editing activities, overview; Aquifex aeolicus [Zhu 2007]
- 0.0068 µmol/min/mg; Cricetulus griseus [Mirande 1985]
- 0.011 µmol/min/mg (recombinant mitochondrial isozyme mutant in cell lysate); Homo sapiens [Yao 2003]
- 0.024 µmol/min/mg (mutant A293D, in crude enzyme extract of Escherichia coli strain TG1); Escherichia coli [Chen 2001]
- 0.05 µmol/min/mg (recombinant mutant E292K, pH 7.8, 37°C); Escherichia coli [Du 2003]
- 0.12 µmol/min/mg (recombinant mutant E292S, pH 7.8, 37°C); Escherichia coli [Du 2003]
- 0.128 µmol/min/mg (purified recombinant mitochondrial isozyme mutant); Homo sapiens [Yao 2003]
- 0.13 µmol/min/mg (mutant A293F, in crude enzyme extract of Escherichia coli strain TG1); Escherichia coli [Chen 2001]
- 0.14 µmol/min/mg (mutants A293I, A293G, and A293Y, in crude enzyme extract of Escherichia coli strain TG1); Escherichia coli [Chen 2001]
- 0.14 µmol/min/mg (recombinant mutants E292F and E292A, pH 7.8, 37°C); Escherichia coli [Du 2003]
- 0.16 µmol/min/mg (recombinant mutant E292Q, pH 7.8, 37°C); Escherichia coli [Du 2003]
- 0.17 µmol/min/mg (recombinant mutant E292D, pH 7.8, 37°C); Escherichia coli [Du 2003]
- 0.2 µmol/min/mg (mutant A293R, in crude enzyme extract of Escherichia coli strain TG1); Escherichia coli [Chen 2001]
- 0.27 µmol/min/mg (mutant T252E, in crude enzyme extract of Escherichia coli strain TG1); Escherichia coli [Chen 2001]
- 0.28 µmol/min/mg (wild-type enzyme, in crude enzyme extract of Escherichia coli strain TG1); Escherichia coli [Chen 2001]
- 0.29 µmol/min/mg (mutant T252E/M328K, in crude enzyme extract of Escherichia coli strain TG1); Escherichia coli [Chen 2001]
- 0.3 µmol/min/mg (mutant M328K, in crude enzyme extract of Escherichia coli strain TG1); Escherichia coli [Chen 2001]
- 0.325 µmol/min/mg; Neurospora crassa [Kunugi 1986]
- 0.35 µmol/min/mg (recombinant wild-type enzyme, pH 7.8, 37°C); Escherichia coli [Du 2003]
- 0.79 µmol/min/mg (recombinant CP1 domain mutant); Escherichia coli [Chen 2000]
- 0.94 µmol/min/mg; Phaseolus vulgaris [Dietrich 1983]
- 1.17 µmol/min/mg; Aquifex aeolicus [Ling 2004]
- 1.233 µmol/min/mg; Euglena gracilis [Imbault 1981]
- 1.34 µmol/min/mg; Euglena gracilis [Sarantoglou 1981]
- 1.5 µmol/min/mg (about, wild-type enzyme); Escherichia coli [Chen 2000]
- 1.54 µmol/min/mg (purified recombinant enzyme); Escherichia coli [Chen 1999]
- 1.55 µmol/min/mg; Phaseolus vulgaris [Souciet 1982]
- 1.69 µmol/min/mg (purified native enzyme); Escherichia coli [Chen 1999]
- 1.804 µmol/min/mg; Saccharomyces cerevisiae [Chirikjian 1973]
- 2.8 µmol/min/mg (purified recombinant enzyme); Escherichia coli [Li 1999]
- 3.92 µmol/min/mg; Cyberlindnera jadinii [Murasugi 1975]

Function:
- activating role of C-terminal domain in the reactions of aminoacylation and editing, and its contribution to interaction with tRNALeu, overview. The C-terminal domain does is not critical for the manifestation of specificity of the enzyme of homologous RNAs, but is required for to enhance the rate of catalysis in aminoacylation and editing reaction; Thermus thermophilus [Gudzera 2010]
- analysis of the bacterial LeuRS structures (PDB IDs 2BTE and 4AS1) reveals that the isolated C-terminal domain of human mt-leucyl-tRNA synthetase (LeuRS-Cterm) interacts with the elbow region of the cognate tRNA and establishes a higher number of contacts with the sugar-phosphate backbone than with nucleotide-specific chemical groups, preferred interaction of human mt-LeuRS-Cterm with ribose and phosphate oxygen atoms; Homo sapiens [Giordano 2015]
- enzyme structure homology modeling using the structure of Thermus thermophilus LeuRS, PDB ID 2V0C, as template; Mycobacterium tuberculosis [Gudzera 2016]
- human leucyl-tRNA synthetase and mitochondrial protein elongation factor EF-Tu show suppressing cross-activity on different tRNA mutants in humans and Saccharomyces cerevisiae, mechanism and specificity of suppression, overview. Suppressive activities of wild-type and mutant enzymes, overview; Homo sapiens [Montanari 2010]
- in silico models of the wild-type and mutated LeuRS CP1 editing domain bound to the analogues with an ester linkage between the amino acid and adenosine as in real substrates [2'-L-leucyladenosine (Leu2A) and 2?-L-norvalyladenosine (Nva2A)] are constructed based on the structure of T252A LeuRS in a complex with tRNALeu and leucyl-adenylate sulphamoyl analogue (Leu-AMS), both positioned in the synthetic active site, and Leu2AA located in the editing domain. The tRNA body dominates the binding energetics of aa-tRNA:LeuRS complex formation; Escherichia coli [Dulic 2018]
- leucine-specific domain 1, LSD1, is dispensable for post-transfer editing; Giardia intestinalis, Pyrococcus horikoshii [Zhou 2010a]
- small-molecule protein-protein interactions modulators between LRS and RagD can be used as powerful research tools for studying the nutrient-dependent activation of mTORC1 and the subsequent biological outcome; Homo sapiens [Kim 2016]
- the CP1 hairpin editing structure, residue R236 to G256, and the flexibility of small residues and the charge of polar residues in the CP1 hairpin are crucial for the function of LeuRS. The CP1 hairpin domain is crucial for activities of leucine, leucylation of tRNALeu, and tRNA binding of hcLeuRS; Homo sapiens [Huang 2014]
- the CP1, i.e. connective peptide 1, domain of LeuRS contains the editing active site ESI, eukarya-specific insertion 1, Thr341 serves as a specificity discriminator. Arg338 is crucial for tRNALeu charging and the Asp440 is crucial for leucine activation and aminoacylation. The post-transfer editing required the C-terminal domain, Arg338 and Asp440 of GlLeuRS; Giardia intestinalis [Zhou 2010b]
- the KMSKS catalytic loop exhibits alpha-alpha-beta-alpha topology in class Ia and Ib aminoacyl-tRNA synthetases, two glycine residues on the third alpha-helix contribute to flexibility, leucine activation, and editing of LeuRS from Escherichia coli (EcLeuRS), acidic residues on the beta-strand enhance the editing activity of EcLeuRS and sense the size of the tRNALeu D-loop. Incorporation of acidic residues on the beta-strand stimulates the tRNA-dependent editing activity of the chimeric minimalist enzyme Mycoplasma mobile LeuRS fused to the connective polypeptide 1 editing domain and leucine-specific domain from EcLeuRS. Sequence comparison of the EcLeuRS stem contact-fold domain with editing-deficient enzymes suggests that key residues of this module have evolved an adaptive strategy to follow the editing functions of LeuRS. Amino acid residues Arg668 or Arg672 are not involved in the amino acid activation step but rather the second tRNA transfer step; Escherichia coli [Yan 2015]
- the KMSKS catalytic loop exhibits alpha-alpha-beta-alpha topology in class Ia and Ib aminoacyl-tRNA synthetases. Incorporation of acidic residues on the beta-strand stimulates the tRNA-dependent editing activity of the chimeric minimalist enzyme Mycoplasma mobile LeuRS fused to the connective polypeptide 1 editing domain and leucine-specific domain from EcLeuRS, acidic residues on the beta-strand enhance the editing activity of EcLeuRS and sense the size of the tRNALeu D-loop; Mesomycoplasma mobile [Yan 2015]
- there are two catalytic sites, the leucylation site housed within the aminoacylation domain and the hydrolytic deacylation site housed within the CP1 editing domain, the ZN-1 domain is known to play an essential structural role in stabilizing the Leu-Amp adenylate. Structural analysis of LeuRS enzymes using Fourier transform infrared spectroscopy (FTIR), and homology modeling of LeuRS in the editing conformation, visualizing the ZN-1 domain, by using the structure in editing conformation of the LeuRS enzyme from Thermus thermophilus, PDB ID 1OBH as template, overview; Escherichia coli [Kumar 2015]
- three human mitochondrial aminoacyl-tRNA syntethases, namely leucyl-, valyl-, and isoleucyl-tRNA synthetase are able to improve both viability and bioenergetic proficiency of human transmitochondrial cybrid cells carrying pathogenic mutations in the mt-tRNAIle gene; Homo sapiens [Perli 2014b]
- evolution (based on sequence homology and the structures of the catalytic active sites, aaRSs are divided into two classes of 10 members each. Class I synthetases are further divided into three subclasses, a, b, and c, according to sequence homology. Leucyl-tRNA synthetase (LeuRS) belongs to class I aaRSs that include a typical Rossmann dinucleotide-binding fold active site architecture with the signature sequence modules HIGH and KMSKS. According to evolutionary models, the primitive catalytic core is extended by the insertion and/or fusion of additional domains (also called modules) in LeuRSs, most of which have inserted a large connective polypeptide 1 (CP1) domain that is responsible for amino acid editing. To ensure translation accuracy, LeuRSs have evolved a mechanism to remove aminoacyl AMP (aa-AMP, pre-transfer editing) and aa-tRNA (post-transfer editing). Sequence comparisons of the stem contact-fold domain (SC-fold) involved in editing, basic residues on helix alpha3 of the SC-fold are critical for catalytic efficiency, overview); Homo sapiens, Aquifex aeolicus [Yan 2015]
- evolution (based on sequence homology and the structures of the catalytic active sites, aaRSs are divided into two classes of 10 members each. Class I synthetases are further divided into three subclasses, a, b, and c, according to sequence homology. Leucyl-tRNA synthetase (LeuRS) belongs to class I aaRSs that include a typical Rossmann dinucleotide-bindingfold active site architecture with the signature sequence modules HIGH and KMSKS. According to evolutionary models, the primitive catalytic core is extended by the insertion and/or fusion of additional domains (also called modules) in LeuRSs, most of which have inserted a large connective polypeptide 1 (CP1) domain that is responsible for amino acid editing. To ensure translation accuracy, LeuRSs have evolved a mechanism to remove aminoacyl AMP (aa-AMP, pre-transfer editing) and aa-tRNA (post-transfer editing). Although post-transfer editing is carried out by the CP1 domain in most LeuRSs, this domain has been naturally deleted in LeuRS from Mycoplasma mobile (MmLeuRS). Sequence comparisons of the stem contact-fold domain (SC-fold) involved in editing, basic residues on helix alpha3 of the SC-fold are critical for catalytic efficiency, overview); Mesomycoplasma mobile [Yan 2015]
- evolution (based on sequence homology and the structures of the catalytic active sites, aaRSs are divided into two classes of 10 members each. Class I synthetases are further divided into three subclasses, a, b, and c, according to sequence homology. Leucyl-tRNA synthetase (LeuRS) belongs to class I aaRSs that include a typical Rossmann dinucleotide-bindingfold active site architecture with the signature sequence modules HIGH and KMSKS. According to evolutionary models, the primitive catalytic core is extended by the insertion and/or fusion of additional domains (also called modules) in LeuRSs, most of which have inserted a large connective polypeptide 1 (CP1) domain that is responsible for amino acid editing. To ensure translation accuracy, LeuRSs have evolved a mechanism to remove aminoacyl AMP (aa-AMP, pre-transfer editing) and aa-tRNA (post-transfer editing). Sequence comparison of the EcLeuRS stem contact-fold domain (SC-fold) with editing-deficient enzymes suggests that key residues of this module have evolved an adaptive strategy to follow the editing functions of LeuRS, basic residues on helix alpha3 of the SC-fold are critical for catalytic efficiency, overview); Escherichia coli [Yan 2015]
- evolution (based on sequence homology and the structures of the catalytic active sites, aaRSs are divided into two classes of 10 members each. Class I synthetases are further divided into three subclasses, a, b, and c, according to sequence homology. Leucyl-tRNA synthetase (LeuRS) belongs to class I aaRSs that include a typical Rossmann dinucleotide-bindingfold active site architecture with the signature sequence modules HIGH and KMSKS. According to evolutionary models, the primitive catalytic core is extended by the insertion and/or fusion of additional domains (also called modules) in LeuRSs, most of which have inserted a large connective polypeptide 1 (CP1) domain that is responsible for amino acid editing. To ensure translation accuracy, LeuRSs have evolved a mechanism to remove aminoacyl AMP (aa-AMP, pre-transfer editing) and aa-tRNA (post-transfer editing). Sequence comparisons of the stem contact-fold domain (SC-fold) involved in editing, basic residues on helix alpha3 of the SC-fold are critical for catalytic efficiency, overview); Pyrococcus horikoshii [Yan 2015]
- evolution (enzyme leucyl-tRNA synthetase is part of the aminoacyl-tRNA synthetase (aaRS) family); Escherichia coli [Kumar 2015]
- evolution (leucyl-tRNA synthetase (LeuRS) belongs to class Ia aminoacyl-tRNA synthetases (AaRSs). Based on their similar structures, LeuRS, IleRS, and ValRS are collectively known as LIVRS, all of which contain a representative catalytic core consisting of a Rossmann fold. Besides the conservative Rossmann fold, almost all LeuRSs contain a large insertion domain called connective peptide 1 (CP1) within the sequence of the catalytic core. CP1 folds independently in the tertiary structure and is defined as a classic editing domain, in which the aminoacyl bond of mischarged aatRNA is hydrolyzed (post-transfer editing) to ensure the fidelity of the catalytic process); Homo sapiens [Huang 2014]
- evolution (the family of leucyl-tRNA synthetases is divided into prokaryotic and eukaryal/archaeal groups according to the presence and position of specific insertions and extensions. e.g. the LSD1, i.e. leucine-specific domain 1, which is naturally present in eukaryal/archaeal LeuRSs, but absent from prokaryotic LeuRSs. The LSD1s from organisms of both groups are dispensable for post-transfer editing); Giardia intestinalis, Pyrococcus horikoshii [Zhou 2010a]
- malfunction (Lars knockdown does not decrease phosphorylated mTOR in differentiated myotubes, nor does it affect the hypertrophy of myotubes. Extracellular flux analysis shows that Lars knockdown does not affect the metabolism (glycolysis and mitochondrial respiration) of myotubes); Mus musculus [Sato 2018]
- malfunction (abrogation of the LeuRS specificity determinant threonine 252 does not improve the affinity of the editing site for the cognate leucine as expected, but instead substantially enhances the rate of leucyl-tRNALeu hydrolysis. Molecular dynamics simulations reveals that the wild-type enzyme, but not the T252A mutant, enforces leucine to adopt the side-chain conformation that promotes the steric exclusion of a putative catalytic water); Escherichia coli [Dulic 2018]
- malfunction (knockdown of LRS in HEK-293 cells results in impaired leucine-stimulated S6K1 phosphorylation, total amino acid stimulation of pS6K1 is also significantly reduced. Knockdown of LRS decreasesVps34 activity induced by leucine or total amino acids. Knockdown of LRS does not affect the protein levels of mTOR, raptor, Vps34, and Rag GTPases); Homo sapiens [Yoon 2016]
- malfunction (mutation of highly conserved basic residues on the third alpha-helix of the KMSKS catalytic loop domain impairs the affinity of LeuRS for the anticodon stem of tRNALeu, which decreases both aminoacylation and editing activities); Escherichia coli [Yan 2015]
- malfunction (mutations in mitochondrial DNA determine important human diseases. The majority of the known pathogenic mutations are located in transfer RNA (tRNA) genes and are responsible for a wide range of currently untreatable disorders. The detrimental effects of mt-tRNA point mutations can be attenuated by increasing the expression of the cognate mt-aminoacyl-tRNA synthetases (aaRSs). The isolated C-terminal domain of human mt-leucyl-tRNA synthetase (LeuRS-Cterm) localizes to mitochondria and ameliorates the energetic defect in trans-mitochondrial cybrids carrying mutations either in the cognate mt-tRNALeu(UUR) or in the non-cognate mt-tRNAIle gene.Since the mt-LeuRS-Cterm does not possess catalytic activity, its rescuing ability is most likely mediated by a chaperon-like effect, consisting in the stabilization of the tRNA structure altered by the mutation); Homo sapiens [Giordano 2015]
- malfunction (replacement of Giardia lamblia eukarya-specific insertion 1, GlESI, by human eukarya-specific insertion 1, HsESI, impairs leucine activation, aminoacylation and post-transfer editing functions without changing the editing specificity); Giardia intestinalis [Zhou 2010b]
- malfunction (the C-terminal domain of human mt leucyl-tRNA synthetase is both necessary and sufficient to improve the pathologic phenotype associated either with these mild mutations or with the severe m.3243A>G mutation in the mt-tRNALeu(UUR) gene, overview. The small, non-catalytic domain is able to directly and specifically interact in vitro with human mt-tRNALeu(UUR) with high affinity and stability and, with lower affinity, with mt-tRNAIle. The carboxyterminal domain of human mt leucyl-tRNA synthetase can be used to correct mt dysfunctions caused by mt-tRNA mutations. The Cterm domain of human mt-LeuRS directly interacts with mt-tRNALeu(UUR) and mt-tRNAIle in vitro); Homo sapiens [Perli 2014b]
- malfunction siRNA-mediated knockdown of LeuRS leads to suppression of rapamycin (mTOR), p-mTOR, ribosomal protein S6 kinase 1 (S6K1), p-S6K1, beta-casein, sterol regulatory element binding-protein 1c (SREBP-1c), glucose transporter 1 (GLUT1), and cyclin D1 mRNA and protein expression. LeuRS knockdown reduces cell growth, the expression of lactation-associated proteins, and milk synthesis; Bos taurus [Wang 2014]
- metabolism (LRS-RagD interaction plays a pivotal role in the nutrientdependent mTORC1 signalling pathway); Homo sapiens [Kim 2016]
- metabolism (isoform LeuRS1 generates Leu-tRNALeu for protein biosynthesis and exhibits obvious post-transfer editing activity to prevent generation of mischarged tRNALeu); Natrialba magadii [Fang 2014]
- metabolism (mTORC1 lysosomal translocation and activation in response to amino acids requires the GTP-bound form of RagA or B as well as the GDP-bound form of RagC or D. The Ragulator complex and the GATOR1 complex act as GEF (guanine nucleotide exchange factor) and GAP (GTPase activating protein) for RagA/B, respectively. Role of LRS as a leucine sensor upstream of TORC1. Two other tRNA synthetases, IRS (isoleucyl-tRNA synthetase) and EPRS (glutamyl-prolyl-tRNA synthetase), are both in the multi-tRNA synthetase complex together with enzyme LRS, but both have no effect on leucine-stimulated Vps34 activity. LRS directly regulates Vps34 activity); Homo sapiens [Yoon 2016]
- physiological function (Escherichia coli leucyl-tRNA synthetase (LeuRS) is an essential multi-domain metalloenzyme that aminoacylates tRNALeu with leucine. Enzyme LeuRS is an essential enzyme that relies on specialized domains to facilitate the aminoacylation reaction. Structural changes within the ZN-1 domain play a central role in LeuRS's catalytic cycle. The enzyme performs a Zn2+ dependent translocation mechanism for charged tRNALeu, Zn2+ is an architectural cornerstone of the ZN-1 domain and that without its geometric coordination the domain collapses. Residues C159, C176 and C179 coordinate Zn2+ and that this interaction is essential for leucylation to occur, but is not essential for deacylation); Escherichia coli [Kumar 2015]
- physiological function (aminoacyl-tRNA synthetases (aaRSs) are a large and diverse family of enzymes that catalyze the attachment of amino acids to their cognate tRNAs in a two-step aminoacylation reaction as follows: 1. amino acid activation by ATP hydrolysis to form an aminoacyl-adenylate intermediate, and 2. transfer of the aminoacyl moiety from the intermediate to the cognate tRNA isoacceptor to form aminoacyl-tRNA (aa-tRNA)); Homo sapiens, Escherichia coli, Mesomycoplasma mobile, Aquifex aeolicus, Pyrococcus horikoshii [Yan 2015]
- physiological function (aminoacyl-tRNA synthetases are critical for the translational process, catalyzing the attachment of specific amino acids to their cognate tRNAs. To ensure formation of the correct aminoacyl-tRNA, and thereby enhance the reliability of translation, several aminoacyl-tRNA synthetases have an editing capability that hinders formation of misaminoacylated tRNAs, analysis of the mechanism of the editing reaction for class I enzyme leucyl-tRNA synthetase complexed with a misaminoacylated tRNALeu by initio hybrid quantum mechanical/molecular mechanical potentials in conjunction with molecular dynamics simulations, overview. Editing is a self-cleavage reaction of the tRNA and so it is the tRNA, and not the protein, that drives the reaction. The protein does, however, have an important stabilizing effect on some high-energy intermediates along the reaction path, which is more efficient than the ribozyme would be alone. This indicates that editing is achieved by a hybrid ribozyme/protein catalyst. The water molecule that acts as the nucleophile in the editing reaction is activated by a 3'-hydroxyl group at the 3'-end of tRNALeu and that the O2' atom of the leaving group of the substrate is capped by one of the water's hydrogen atoms); Thermus thermophilus [Hagiwara 2010]
- physiological function (aminoacyl-tRNA synthetases have evolved editing mechanisms to hydrolyze misactivated amino acids (pre-transfer editing) or misacylated tRNAs (post-transfer editing). Class Ia leucyl-tRNA synthetase may misactivate various natural and non-protein amino acids and then mischarge tRNALeu. The fidelity of prokaryotic LeuRS depends on multiple editing pathways to clear the incorrect intermediates and products in every step of aminoacylation reaction. Post-transfer editing as a final checkpoint of the reaction is very important to prevent mis-incorporation in vitro); Homo sapiens [Chen 2011]
- physiological function (existence of a tRNA-independent pretransfer editing pathway in leucyltRNA synthetases from Aquifex aeolicus. This editing pathway is distinct from the post-transfer editing site and may occur at the synthetic catalytic site); Aquifex aeolicus [Zhu 2009]
- physiological function (leucyl-tRNA synthetase (LRS) is a leucine sensor for the activation of Vps34-PLD1 upstream of mTORC1. LRS binds to RagD-GTP, and forms a LRS-RagD complex, which translocates mTORC1 from the cytosol to the lysosome surface for subsequent activation of the mTORC1 signalling pathway. LRS is necessary for amino acid-induced Vps34 activation, cellular phosphatidylinositol-3-phosphate level increase, PLD1 activation, and PLD1 lysosomal translocation. Leucine binding but not tRNA charging activity of LRS is required for this regulation. LRS directly interacts with Vps34 in a non-autophagic complex, and activates Vps34 kinase activity in a leucine-dependent manner. Vps34 and PLD1 are required to mediate LRS activation of mTORC1. Only non-autophagic Vps34 complexes are involved in amino acid signaling to mTOR. LRS is necessary for amino acid activation of PLD1. Overexpression of LRS enhanced amino acid activation of S6K1); Homo sapiens [Yoon 2016]
- physiological function (leucyl-tRNA synthetase (LRS) plays major roles in providing leucine-tRNA and activating mechanistic target of rapamycin complex 1 (mTORC1) through intracellular leucine sensing. mTORC1 activated by amino acids affects the influence on physiology functions including cell proliferation, protein synthesis and autophagy in various organisms. Crosstalk between leucine sensing, LRS translocation, RagD interaction, and mTORC1 activation, mTORC1 activation is related to LRS translocation dependent on leucine, analysis of relationship between mTORC1 activation and LRS translocation, overview); Homo sapiens [Choi 2017]
- physiological function (leucyl-tRNA synthetase (Lars) is an intracellular sensor of leucine involved in the activation of mTOR signaling with a physiological role in skeletal muscle cells, potential roles of Lars for the activation of mTOR signaling, skeletal muscle cell differentiation, hypertrophy, and metabolism. Enzyme Lars directly binds to Rag GTPase, a known mediator of amino acid signaling to mTORC1, in a leucine-dependent manner and acts as a GTPase-activating protein for Rag GTPase to activate mTOR signaling. Lars is required for skeletal muscle differentiation through the activation of mTOR signaling, but not for hypertrophy or metabolic alteration of myotubes, link between Lars and mTOR activation in muscle cells and the physiological role of myoblast differentiation. Lars is essential for the activation of mTOR signaling in skeletal muscle cells and myogenic differentiation thought the induction of Igf2 expression); Mus musculus [Sato 2018]

References:
[Chirikjian 1973] Chirikjian, J.G.; Kanagalingam, K.; Lau, E.; Fresco, J.R. Purification and properties of leucyl-tRNA synthetase from bakers' yeast (1973), J. Biol. Chem., 248, 1074-1079.
[Murasugi 1975] Murasugi, A.; Hayashi, H. Purification and properties of leucyl-tRNA synthetase from Candida utilis (1975), Eur. J. Biochem., 57, 169-175.
[Imbault 1981] Imbault, P.; Colas, B.; Sarantoglou, V.; Boulanger, Y.; Weil, J.H. Chloroplast leucyl-tRNA synthetase from Euglena gracilis. Purification, kinetic analysis, and structural characterization (1981), Biochemistry, 20, 5855-5859.
[Sarantoglou 1981] Sarantoglou, V.; Imbault, P.; Weil, J.H. Purification of Euglena gracilis cytoplasmic leucyl tRNA synthetase (1981), Plant Sci. Lett., 22, 291-297.
[Souciet 1982] Souciet, G.; Dietrich, A.; Colas, B.; Razafimahatratra, P.; Weil, J.H. Purification and properties of chloroplast leucyl-tRNA synthetase from a higher plant. Phaseolus vulgaris (1982), J. Biol. Chem., 257, 9598-9604.
[Dietrich 1983] Dietrich, A.; Souciet, G.; Colas, B.; Weil, J.H. Phaseolus vulgaris cytoplasmic leucyl-tRNA synthetase. Purification and comparison of its catalytic, structural, and immunological properties with those of the chloroplastic enzyme (1983), J. Biol. Chem., 258, 12386-12393.
[Mirande 1985] Mirande, M.; Le Corre, D.; Waller, J.P. A complex from cultured Chinese hamster ovary cells containing nine aminoacyl-tRNA synthetases. Thermolabile leucyl-tRNA synthetase from the tsH1 mutant cell line is an integral component of this complex (1985), Eur. J. Biochem., 147, 281-289.
[Kunugi 1986] Kunugi, S.; Uehara-Kunugi, Y.; v.d.Haar, F.; Schischkoff, J.; Freist, W.; Englisch, U.; Cramer, F. Biochemical comparison of the Neurospora crassa wild type and the temperature-sensitive and leucine-auxotroph mutant leu-5 (1986), Eur. J. Biochem., 158, 43-49.
[Li 1999] Li, T.; Guo, N.; Xia, X.; Wang, E.D.; Wang, Y.L. The peptide bond between E292-A293 of Escherichia coli leucyl-tRNA synthetase is essential for its activity (1999), Biochemistry, 38, 13063-13069.
[Chen 2000] Chen, J.F.; Guo, N.N.; Li, T.; Wang, E.D.; Wang, Y.L. CP1 domain in Escherichia coli leucyl-tRNA synthetase is crucial for its editing function (2000), Biochemistry, 39, 6726-6731.
[Chen 2001] Chen, J.F.; Li, T.; Wang, E.D.; Wang, Y.L. Effect of alanine-293 replacement on the activity, ATP binding, and editing of Escherichia coli leucyl-tRNA synthetase (2001), Biochemistry, 40, 1144-1149.
[Du 2003] Du, X.; Wang, E.D. E292 is important for the aminoacylation activity of Escherichia coli leucyl-tRNA synthetase (2003), J. Protein Chem., 22, 71-76.
[Chen 1999] Chen, J.; Li, Y.; Wang, E.; Wang, Y. High-level expression and single-step purification of leucyl-tRNA synthetase from Escherichia coli (1999), Protein Expr. Purif., 15, 115-120.
[Yao 2003] Yao, Y.N.; Wang, L.; Wu, X.F.; Wang, E.D. Human mitochondrial leucyl-tRNA synthetase with high activity produced from Escherichia coli (2003), Protein Expr. Purif., 30, 112-116.
[Ling 2004] Ling, C.; Zheng, Y.G.; Wang, E.D. High-level expression and single-step purification of leucyl-tRNA synthetase from Aquifex aeolicus (2004), Protein Expr. Purif., 36, 146-149.
[Fukunaga 2007] Fukunaga, R.; Yokoyama, S. The C-terminal domain of the archaeal leucyl-tRNA synthetase prevents misediting of isoleucyl-tRNA(Ile) (2007), Biochemistry, 46, 4985-4996.
[Betha 2007] Betha, A.K.; Williams, A.M.; Martinis, S.A. Isolated CP1 domain of Escherichia coli leucyl-tRNA synthetase is dependent on flanking hinge motifs for amino acid editing activity (2007), Biochemistry, 46, 6258-6267.
[Zhu 2007] Zhu, B.; Zhao, M.W.; Eriani, G.; Wang, E.D. A present-day aminoacyl-tRNA synthetase with ancestral editing properties (2007), RNA, 13, 15-21.
[Zhou 2009b] Zhou, X.L.; Yao, P.; Ruan, L.L.; Zhu, B.; Luo, J.; Qu, L.H.; Wang, E.D. A unique insertion in the CP1 domain of Giardia lamblia leucyl-tRNA synthetase (2009), Biochemistry, 48, 1340-1347.
[Pang 2009] Pang, Y.L.; Martinis, S.A. A paradigm shift for the amino acid editing mechanism of human cytoplasmic leucyl-tRNA synthetase (2009), Biochemistry, 48, 8958-8964.
[Zhu 2009] Zhu, B.; Yao, P.; Tan, M.; Eriani, G.; Wang, E. tRNA-independent pretransfer editing by class I leucyl-tRNA synthetase (2009), J. Biol. Chem., 284, 3418-3424.
[Zhou 2010a] Zhou, X.L.; Wang, M.; Tan, M.; Huang, Q.; Eriani, G.; Wang, E.D. Functional characterization of leucine-specific domain 1 from eukaryal and archaeal leucyl-tRNA synthetases (2010), Biochem. J., 429, 505-513.
[Zhou 2010b] Zhou, X.L.; Tan, M.; Wang, M.; Chen, X.; Wang, E.D. Post-transfer editing by a eukaryotic leucyl-tRNA synthetase resistant to the broad-spectrum drug AN2690 (2010), Biochem. J., 430, 325-333.
[Montanari 2010] Montanari, A.; De Luca, C.; Frontali, L.; Francisci, S. Aminoacyl-tRNA synthetases are multivalent suppressors of defects due to human equivalent mutations in yeast mt tRNA genes (2010), Biochim. Biophys. Acta, 1803, 1050-1057.
[Gudzera 2010] Gudzera, O.; Yaremchuk, A.; Tukalo, M. Functional role of C-terminal domain of Thermus thermophilus leucyl-tRNA synthetase (2010), Biopolym. Cell, 26, 478-485.
[Hagiwara 2010] Hagiwara, Y.; Field, M.J.; Nureki, O.; Tateno, M. Editing mechanism of aminoacyl-tRNA synthetases operates by a hybrid ribozyme/protein catalyst (2010), J. Am. Chem. Soc., 132, 2751-2758.
[Chen 2011] Chen, X.; Ma, J.J.; Tan, M.; Yao, P.; Hu, Q.H.; Eriani, G.; Wang, E.D. Modular pathways for editing non-cognate amino acids by human cytoplasmic leucyl-tRNA synthetase (2011), Nucleic Acids Res., 39, 235-247.
[Hu 2013] Hu, Q.H.; Huang, Q.; Wang, E.D. Crucial role of the C-terminal domain of Mycobacterium tuberculosis leucyl-tRNA synthetase in aminoacylation and editing (2013), Nucleic Acids Res., 41, 1859-1872.
[Fang 2014] Fang, Z.P.; Wang, M.; Ruan, Z.R.; Tan, M.; Liu, R.J.; Zhou, M.; Zhou, X.L.; Wang, E.D. Coexistence of bacterial leucyl-tRNA synthetases with archaeal tRNA binding domains that distinguish tRNALeu in the archaeal mode (2014), Nucleic Acids Res., 42, 5109-5124.
[Choi 2017] Choi, H.; Son, J.B.; Kang, J.; Kwon, J.; Kim, J.H.; Jung, M.; Kim, S.K.; Kim, S.; Mun, J.Y. Leucine-induced localization of Leucyl-tRNA synthetase in lysosome membrane (2017), Biochem. Biophys. Res. Commun., 493, 1129-1135 .
[Yoon 2016] Yoon, M.S.; Son, K.; Arauz, E.; Han, J.M.; Kim, S.; Chen, J. Leucyl-tRNA synthetase activates Vps34 in amino acid-sensing mTORC1 signaling (2016), Cell Rep., 16, 1510-1517 .
[Kim 2016] Kim, C.; Jung, J.; Tung, T.T.; Park, S.B. beta-Turn mimetic-based stabilizers of protein-protein interactions for the study of the non-canonical roles of leucyl-tRNA synthetase (2016), Chem. Sci., 7, 2753-2761 .
[Perli 2014b] Perli, E.; Giordano, C.; Pisano, A.; Montanari, A.; Campese, A.F.; Reyes, A.; Ghezzi, D.; Nasca, A.; Tuppen, H.A.; Orlandi, M.; Di Micco, P.; Poser, E.; Taylor, R.W.; Colotti, G.; Francisci, S.; Morea, V.; Frontali, L.; Zeviani, M.; dAmati, G. The isolated carboxy-terminal domain of human mitochondrial leucyl-tRNA synthetase rescues the pathological phenotype of mitochondrial tRNA mutations in human cells (2014), EMBO Mol. Med., 6, 169-182 .
[Sato 2018] Sato, Y.; Sato, Y.; Suzuki, R.; Obeng, K.; Yoshizawa, F. Leucyl-tRNA synthetase is required for the myogenic differentiation of C2C12 myoblasts, but not for hypertrophy or metabolic alteration of myotubes (2018), Exp. Cell Res., 364, 184-190 .
[Giordano 2015] Giordano, C.; Morea, V.; Perli, E.; dAmati, G. The phenotypic expression of mitochondrial tRNA-mutations can be modulated by either mitochondrial leucyl-tRNA synthetase or the C-terminal domain thereof (2015), Front. Genet., 6, 113 .
[Wang 2014] Wang, L.; Lin, Y.; Bian, Y.; Liu, L.; Shao, L.; Lin, L.; Qu, B.; Zhao, F.; Gao, X.; Li, Q. Leucyl-tRNA synthetase regulates lactation and cell proliferation via mTOR signaling in dairy cow mammary epithelial cells (2014), Int. J. Mol. Sci., 15, 5952-5969 .
[Yan 2015] Yan, W.; Ye, Q.; Tan, M.; Chen, X.; Eriani, G.; Wang, E.D. Modulation of aminoacylation and editing properties of leucyl-tRNA synthetase by a conserved structural module (2015), J. Biol. Chem., 290, 12256-12267 .
[Gudzera 2016] Gudzera, O.I.; Golub, A.G.; Bdzhola, V.G.; Volynets, G.P.; Kovalenko, O.P.; Boyarshin, K.S.; Yaremchuk, A.D.; Protopopov, M.V.; Yarmoluk, S.M.; Tukalo, M.A. Identification of Mycobacterium tuberculosis leucyl-tRNA synthetase (LeuRS) inhibitors among the derivatives of 5-phenylamino-2H-[1,2,4]triazin-3-one (2016), J. Enzyme Inhib. Med. Chem., 31, 201-207 .
[Kumar 2015] Kumar, M.; Kumar, S.A.; Dimkovikj, A.; Baykal, L.N.; Banton, M.J.; Outlaw, M.M.; Polivka, K.E.; Hellmann-Whitaker, R.A. Zinc is the molecular switch that controls the catalytic cycle of bacterial leucyl-tRNA synthetase (2015), J. Inorg. Biochem., 142, 59-67 .
[Dulic 2018] Dulic, M.; Cvetesic, N.; Zivkovic, I.; Palencia, A.; Cusack, S.; Bertosa, B.; Gruic-Sovulj, I. Kinetic origin of substrate specificity in post-transfer editing by leucyl-tRNA synthetase (2018), J. Mol. Biol., 430, 1-16 .
[Huang 2014] Huang, Q.; Zhou, X.L.; Hu, Q.H.; Lei, H.Y.; Fang, Z.P.; Yao, P.; Wang, E.D. A bridge between the aminoacylation and editing domains of leucyl-tRNA synthetase is crucial for its synthetic activity (2014), RNA, 20, 1440-1450 .